Pathway figure: Bile acid regulation of bile acid synthesis
Paper: Bile Acid Metabolism in Liver Pathobiology. John Y. L. Chiang, et al. Gene Expr. 2018;18(2):71-87. PMC5954621, F5
Candidate Homo sapiens genes, from OCR of the figure and alias matching: FGFR4, CYP27A1, CYP7A1, CYP7B1, CYP8B1

Caption: Mechanisms of bile acid regulation of bile acid synthesis. In the liver, activation of FXR by agonists induces SHP to inhibit CYP7A1 and CYP8B1 gene transcription. TCA activates S1PR2 and may inhibit CYP7A1 via the ERK1/2 pathway. In the intestine, TCDCA activates FXR to induce FGF15, which is transported to hepatocytes to activate FGFR4/β-Klotho receptor, which stimulates the JNK/cJun and ERK1/2 pathways to inhibit CYP7A1 and CYP8B1. In the brain, growth hormone (GH) activates STAT5 signaling to activate TGR5 signaling to induce CYP7B1 in male mice and regulate the alternative bile acid synthesis pathway. In the intestine, TLCA activates TGR5 in L cells to stimulate GLP-1 secretion, which increases insulin sensitivity by stimulating insulin secretion from pancreatic β-cells.
